Automatic matches of the figure's words to Homo sapiens gene names (unchecked): CYP21A2, CYP19A1, CYP11A1, CYP11B2, CYP17A1

Caption: pathway for adrenal steroid hormone synthesis
Paper: The relationship of maternal smoking to psychological problems in the offspring. Tanya Maria May Button, et al. Early Hum Dev. ;83(11):727-732. PMC2116991, Figure 2
Pathway figure: pathway for adrenal steroid hormone synthesis
